benzofuran
Mus musculus, Comparative Toxicogenomics Database, MeSH C105430

Benzofuran affects the expression of mRNA:
- Acsm1, Ces1g, Ephx1, Gstm1, Ikbkg, Itih1, Pls1, Snhg11, Ttc39a, Ugdh (PMID 17114358)

Benzofuran results in increased expression of mRNA:
- Acsm1, Ces1g, Ephx1, Nqo1 (PMID 17311802)
- Ppara (PMID 25689681)

Benzofuran results in increased activity of protein:
- Nfe2l2, Stat5b (PMID 30114225)
- Nr1i3, Ppara (PMID 30203046)
